Thermodynamics of the reactions of N-acetylneuraminate lyase (EC 4.1.3.3), NIST TECRDB

N-acetylneuraminate(aq) = N-acetyl-D-mannosamine(aq) + pyruvate(aq)
  Kragl U.; "Reaktionstechnik biokatatischer Prozesse am Beispiel der kontinuierlichen enzymatischen Synthese von N-Acetylneuraminsdure"; Thesis Universitdt Bonn (1992). Method: HPLC. Buffer: none.
  - K' 0.0758, T 309.8 K, pH 7.5, rating A
  - K' 0.127, T 317.7 K, pH 7.5, rating A
  - K' 0.00898, T 278.3 K, pH 7.5, rating A
  - K' 0.034, T 298.15 K, pH 7.5, rating A
  - K' 0.0165, T 287.9 K, pH 7.5, rating A
  - K' 0.0641, T 309.8 K, pH 7.5, rating A
  - K' 0.012, T 283.15 K, pH 7.5, rating A
  - K' 0.0348, T 298.15 K, pH 7.5, rating A
N-acetylneuraminate(aq) = N-acetyl-D-mannosamine(aq) + pyruvate(aq)
  Comb D.G.; Roseman S.; J. Biol. Chem.; 235 2529 (1960). Method: spectrophotometry. Buffer: phosphate (0.1 mol dm-3).
  - K' 0.064, T 310.15 K, pH 7.1, rating C
N-acetylneuraminate(aq) = N-acetyl-D-mannosamine(aq) + pyruvate(aq)
  Uchida Y.; Tsukada Y.; Sugimori T.; J. Biochem.; 96 507 (1984). Buffer: phosphate (0.050 mol dm-3).
  - K' 0.08, T 310.15 K, pH 7.7, rating B
N-acetylneuraminate(aq) = N-acetyl-D-mannosamine(aq) + pyruvate(aq)
  Brunetti P.; Jourdian G.W.; Roseman S.; J. Biol. Chem.; 237 2447 (1962). Method: radioactivity and spectrophotometry. Buffer: phosphate (0.1 mol dm-3).
  - K' 0.096, T 310.15 K, pH 7.2, rating A
N-glycolylneuraminate(aq) = N-glycolyl-D-mannosamine(aq) + pyruvate(aq)
  Brunetti P.; Jourdian G.W.; Roseman S.; J. Biol. Chem.; 237 2447 (1962). Method: radioactivity and spectrophotometry. Buffer: phosphate (0.1 mol dm-3).
  - K' 0.09, T 310.15 K, pH 7.2, rating A